MNXR119488: reaction in the MetaNetX namespace

Reaction: NADH + H(+) + 21-hydroxyprogesterone = 4-pregnen-20,21-diol-3-one + NAD(+)
Mass and charge balanced.
Compounds:
- NADH (MNXM10; chebi:57945), C21H27N7O14P2, charge -2, SMILES NC(=O)C1=CN([C@@H]2O[C@H](COP(=O)([O-])OP(=O)([O-])OC[C@H]3O[C@@H](N4C=NC5=C4N=CN=C5N)[C@H](O)[C@@H]3O)[C@@H](O)[C@H]2O)C=CC1
- H(+) (MNXM1; mnx:PROTON), H, charge 1, SMILES [H+]
- 21-hydroxyprogesterone (MNXM730534; chebi:16973), C21H30O3, charge 0, SMILES C[C@]12CC[C@H]3[C@@H](CCC4=CC(=O)CC[C@@]43C)[C@@H]1CC[C@@H]2C(=O)CO
- 4-pregnen-20,21-diol-3-one (MNXM148663; chebi:87841), C21H32O3, charge 0, SMILES C[C@]12CC[C@H]3[C@@H](CCC4=CC(=O)CC[C@@]43C)[C@@H]1CC[C@@H]2C(O)CO
- NAD(+) (MNXM8; chebi:57540), C21H26N7O14P2, charge -1, SMILES NC(=O)C1=CC=C[N+]([C@@H]2O[C@H](COP(=O)([O-])OP(=O)([O-])OC[C@H]3O[C@@H](N4C=NC5=C4N=CN=C5N)[C@H](O)[C@@H]3O)[C@@H](O)[C@H]2O)=C1
EC numbers: 1.1.1

The same reaction in each source database:
- MetaCyc RXN-15607: 11-deoxycorticosterone + NADH + H+ => 4-pregnen-20,21-diol-3-one + NAD+
- Rhea 47716: 4-pregnen-20,21-diol-3-one + NAD(+) = 21-hydroxyprogesterone + NADH + H(+)
- ModelSEED rxn43538: NADH + H+ + DOC = NAD + 20-dihydro DOC
